# alanine dehydrogenase
KEGG ortholog K00259
Symbol: ald
EC: 1.4.1.1

Reactions catalysed:
- L-Alanine + NAD+ + H2O <=> Pyruvate + Ammonia + NADH + H+ (R00396)

Pathways:
- Alanine, aspartate and glutamate metabolism (map00250)
- Taurine and hypotaurine metabolism (map00430)
- Metabolic pathways (map01100)

Functional classification:
- Enzymes > 1. Oxidoreductases > 1.4  Acting on the CH-NH2 group of donors > 1.4.1  With NAD+ or NADP+ as acceptor > 1.4.1.1  alanine dehydrogenase

Genes in model organisms:
- Bacillus subtilis subsp. subtilis 168: ald
- Mycobacterium tuberculosis H37Rv: ald
- Synechocystis sp. PCC 6803: sll1682

Cross-references:
- COG: COG0686
- GO: 0000286

References:
- Feng Z et al. Mycobacterium smegmatis L-alanine dehydrogenase (Ald) is required for proficient utilization of alanine as a sole nitrogen source and sustained anaerobic growth. J Bacteriol 184:5001-10 (2002) doi:10.1128/JB.184.18.5001-5010.2002
